# VIP peptides (gene VIP, UniProt P01283, HMDBP12711)

Organism: Rattus norvegicus
Specific function: VIP causes vasodilation, lowers arterial blood pressure, stimulates myocardial contractility, increases glycogenolysis and relaxes the smooth muscle of trachea, stomach and gall bladder.PHM-27 is a potent agonist of the calcitonin receptor CALCR, with similar efficacy as calcitonin (By similarity). PHI also causes vasodilation.
Domains: Hormone_2 (PF00123)

## Associated metabolites
Calcitonin

## Pathways
cAMP signaling pathway (map04024); Neuroactive ligand-receptor interaction (map04080)

## Gene Ontology
Biological process: regulation of protein localization; regulation of signal transduction; positive regulation of penile erection; positive regulation of epinephrine secretion; epinephrine secretion; prolactin secretion; mRNA stabilization; phospholipase C-activating G-protein coupled receptor signaling pathway; negative regulation of potassium ion transport; regulation of sensory perception of pain; positive regulation of protein catabolic process; negative regulation of apoptotic process; negative regulation of smooth muscle cell proliferation; positive regulation of endothelial cell proliferation; learning or memory; adenylate cyclase-activating G-protein coupled receptor signaling pathway
Cellular component: neuron projection; perikaryon; extracellular region; neuronal cell body
Molecular function: peptide hormone receptor binding; neuropeptide hormone activity; hormone activity; receptor binding

## References
PMID 22673903, PMID 1851524, PMID 8402943, PMID 2159586, PMID 3838518, PMID 3379062